A compound

Properties
* Formula: C30H50O
* Exact mass: 426.3862
* Mol weight: 426.7174

Reactions
* (S)-2,3-Epoxysqualene <=> this compound (R09711, EC 5.4.99.36)

Pathways
* Sesquiterpenoid and triterpenoid biosynthesis (map00909)

Classification
* Lipids > PR  Prenol lipids > PR01 Isoprenoids > PR0106 C30 isoprenoids (triterpenes) > PR010616 Taraxerane, multiflorane, glutinane and friedelane triterpenoids
* Phytochemical compounds > Terpenoids > Triterpenoids (C30) > Dammarenes

This compound is Isomultiflorenol.
KEGG compound C19801

Cross-references
* PubChem: 135626268
